Pathway figure: RAPA inhibits LPS-induced neuroinflammation via the mammalian target of rapamycin complex 1 signaling pathway
Paper: Rapamycin inhibits lipopolysaccharide-induced neuroinflammation in vitro and in vivo. Na-Shun Mengke, et al. Mol Med Rep. 2016 Dec;14(6):4957-4966. PMC5355655, Figure 5
Automatic matches of the figure's words to Homo sapiens gene names (unchecked): HIF1A, IL6, IL1B, ARNT, IKBKB, NFKB2, IKBKG, NFKB1, IL1A, MAPT, REL, CHUK, IRF6, TRERF1, RELA, RELB

Caption: RAPA inhibits LPS-induced neuroinflammation via the mammalian target of rapamycin complex 1 signaling pathway. LPS, lipopolysaccharide; RAPA, rapamycin; SD, Sprague Dawley; p-, phosphorylated; IL, interleukin; HIF1α, hypoxia-inducible factor 1α; NFκB, nuclear factor κB; IKKβ, inhibitor of NFκB kinase subunit β.
